Bacteriochlorophyllide b (cpd19426) in ModelSEED biochemistry

formula C35H33MgN4O6, charge -1, mass 631.0; SMILES C/C=C1\C2=NC(=Cc3c(C(C)=O)c(C)c4[n]3[Mg][n]3c(c(C)c5c3=C(C3=NC(=C4)[C@@H](C)[C@@H]3CCC(=O)[O-])[C@@H](C(=O)OC)C5=O)=C2)C1C; InChIKey MRLZFWXGWHZIHU-KOMPIMGDSA-N

KEGG C18156

Formed in:
- Bacteriochlorophyllide a <=> 3 H+ + Bacteriochlorophyllide b (rxn15926)
Consumed in:
- 3 NADPH + 4 H+ + Geranylgeranyl diphosphate + Bacteriochlorophyllide b <=> 3 NADP + PPi + Bacterio-chlorophyll b (rxn15927)